Curated chemical-gene interactions, Comparative Toxicogenomics Database
Organism: Homo sapiens

The compound affects the expression of mRNA:
- HLA-DPA1 (PMID 25811541)

Compound: Aztreonam (MeSH D001398)
